Curated chemical-gene interactions, Comparative Toxicogenomics Database
Organism: Cyprinus carpio

The compound results in increased expression of mRNA:
- CYP1C1 (PMID 15915151)

Compound: beta-Naphthoflavone (MeSH D019324)
